Data on one enzyme class from the literature (BRENDA)
Reaction: release of a C-terminal dipeptide or exceptionally a tripeptide

Substrates and products:
- generally restricted to the release of dipeptides. In contrast to peptidyl-dipeptidase A (EC 3.4.15.1) it shows no action on angiotensin I. Conversely, peptidyl-dipeptidase A is unable to release Phe-Arg from the C-terminus of atriopeptin II; Bos taurus [Soler 1989]
- not: benzoyl-Asn-Ser-Phe-Arg-Tyr-NH2; Bos taurus [Soler 1989]
- 2-aminobenzoyl-Gly-Ala-(4-nitro)Phe-Arg + H2O -> 2-aminobenzoyl-Gly-Ala + 4-nitro-L-phenylalanyl-L-arginine; Bos taurus [Soler 1988, Soler 1989]
- 2-aminobenzoyl-Gly-Asn-(4-nitro)Phe-Arg + H2O -> 2-aminobenzoyl-Gly-Asn + 4-nitro-L-phenylalanyl-L-arginine; Bos taurus [Soler 1988]
- 2-aminobenzoyl-Gly-Asp-(4-nitro)Phe-Arg + H2O -> 2-aminobenzoyl-Gly-Asp + 4-nitro-L-phenylalanyl-L-arginine; Bos taurus [Soler 1988]
- 2-aminobenzoyl-Gly-Lys-(4-nitro)Phe-Arg + H2O -> 2-aminobenzoyl-Gly-Lys + 4-nitro-L-phenylalanyl-L-arginine; Bos taurus [Soler 1988]
- 2-aminobenzoyl-Gly-Ser-(4-nitro)Phe-Arg + H2O -> 2-aminobenzoyl-Gly-Ser + 4-nitro-L-phenylalanyl-L-arginine; Bos taurus [Soler 1988]
- 2-aminobenzoyl-Gly-Thr-(4-nitro)Phe-Arg + H2O -> 2-aminobenzoyl-Gly-Thr + 4-nitro-L-phenylalanyl-L-arginine; Bos taurus [Soler 1988, Soler 1989]
- [Mercaptopropionyl105,(D)Ala107]-atriopeptinIII-NH2 peptide + H2O -> Analog(1-18) + Phe-Arg-Tyr-NH2 (enzyme acts exclusively as tripeptidyl carboxyhydrolase); Bos taurus [Soler 1989]
- Atriopeptin II + H2O -> Atriopeptin I + ?; Bos taurus [Harris 1984]
- Atriopeptin II + H2O -> Atriopeptin I + ? (atriopepin I is not a substrate; product: ? is Phe-Arg); Bos taurus [Harris 1985]
- Atriopeptin II + H2O -> Atriopeptin I + ? (atriopepin I is not a substrate; product: sequential cleavage of Asn-Ser does not occur); Bos taurus [Harris 1985]
- Atriopeptin II peptide Ser103-Arg125 + H2O -> Atriopeptin I peptide Ser103-Ser123 + Phe-Arg; Bos taurus [Soler 1989]
- Atriopeptin III peptide Ser103-Tyr126 + H2O -> Atriopeptin I + Phe-Arg-Tyr; Bos taurus [Soler 1989]
- Benzoyl-Asn-Ser-Phe-Arg-Tyr + H2O -> Benzoyl-Asn-Ser-Phe + Arg-Tyr (product: successive dipeptidyl cleavage after longer incubation yielding benzoyl-Asn + Ser-Phe); Bos taurus [Soler 1989]
- Benzoyl-Gly-Asn-Ser + H2O -> ?; Bos taurus [Harris 1985]
- benzoyl-Gly-Gly-Phe-Arg + H2O -> benzoyl-Gly-Gly + Phe-Arg; Bos taurus [Harris 1985]
- benzoyl-Gly-His-Gly + H2O -> benzoyl-Gly + His-Gly; Bos taurus [Harris 1984]
- benzoyl-Gly-His-Leu + H2O -> ?; Bos taurus [Harris 1984, Harris 1985]
- Benzoyl-Gly-Phe-Ser-Arg + H2O -> ?; Bos taurus [Soler 1988, Harris 1985]
- benzoyl-Gly-Ser-Phe-Arg + H2O -> benzoyl-Gly-Ser + Phe-Arg; Bos taurus [Soler 1988, Harris 1985]

Metals and ions:
- in contrast to peptidyl-dipeptidase A (EC 3.4.15.1) it displays no dependence on Cl-; Bos taurus [Harris 1984]
- Zinc (metallopeptidase); Bos taurus [Soler 1989]

Inhibitors (-):
- marked substrate inhibition with benzoyl-Gly-His-Leu, but little or no substrate inhibition with benzoyl-Gly-His-Gly; the enzyme is 5500 times less sensitive to D-Cys-L-Pro, the very potent inhibitor of angiotensin I-converting enzyme (EC 3.4.15.1); Bos taurus [Harris 1984]
- 1,10-phenanthroline; Bos taurus [Harris 1984]
- 2-D-Methylsuccinyl-L-Pro; Bos taurus [Harris 1984]
- 3-Mercaptopropanoyl-L-Pro; Bos taurus [Harris 1984]
- Benzoyl-Asn-Ser-Phe-Arg-Tyr-NH2 (competitive inhibitor of 2-aminobenzoyl-Gly-Ala-Phe(4-nitro)-Arg hydrolysis and benzoyl-Asn-Ser-Phe-Arg-Tyr hydrolysis); Bos taurus [Soler 1989]
- bradykinin potentiating factor; Bos taurus [Harris 1984]
- D-2-Methyl-3-mercaptopropanoyl-L-Pro (i.e. captopril); Bos taurus [Harris 1984]
- DTT; Bos taurus [Harris 1984]
- EDTA; Bos taurus [Harris 1984]
- EDTA (activity is restored by addition of Co2+, Zn2+ and Mn2+, but not by Cu2+, Mg2+, Ca2+ or Cd2+); Bos taurus [Soler 1989]
- mercaptoethanol; Bos taurus [Harris 1984]

KM:
- 0.025 mM for Atriopeptin II; Bos taurus [Harris 1985]
- 0.09 mM for 2-Aminobenzoyl-Gly-Asp-(4-nitro)Phe-Arg; Bos taurus [Soler 1988]
- 0.1 mM for 2-Aminobenzoyl-Gly-Thr-(4-nitro)Phe-Arg; Bos taurus [Soler 1988]
- 0.1 mM for 2-Aminobenzoyl-Gly-Thr-(4-nitro)Phe-Arg ([mercaptopropionyl105,(D)Ala107]-atriopeptin III-NH2); Bos taurus [Soler 1989]
- 0.102 mM for 2-Aminobenzoyl-Gly-Ala-(4-nitro)Phe-Arg; Bos taurus [Soler 1988]
- 0.12 mM for benzoyl-Gly-Ser-Phe-Arg; Bos taurus [Soler 1988, Harris 1985]
- 0.124 mM for Atriopeptin I; Bos taurus [Soler 1989]
- 0.129 mM for 2-Aminobenzoyl-Gly-Lys-(4-nitro)Phe-Arg; Bos taurus [Soler 1988]
- 0.14 mM for 2-Aminobenzoyl-Gly-Ser-(4-nitro)Phe-Arg; Bos taurus [Soler 1988]
- 0.213 mM for 2-Aminobenzoyl-Gly-Asp-(4-nitro)Phe-Arg; Bos taurus [Soler 1988]
- 0.27 mM for Atriopeptin I; Bos taurus [Soler 1989]
- 0.8 mM for benzoyl-Gly-His-Leu; Bos taurus [Harris 1984, Harris 1985]
- 1.13 mM for benzoyl-Gly-Gly-Phe-Arg; Bos taurus [Harris 1985]
- 2.4 mM for benzoyl-Gly-His-Gly; Bos taurus [Harris 1984]

Localisation:
- membrane; Bos taurus [Harris 1984, Harris 1985]

Source tissue:
- atrium; Bos taurus [Harris 1984, Soler 1988, Harris 1985, Soler 1989]

Molecular weight:
- 240000 Da (bovine, sucrose density gradient sedimentation, gel filtration); Bos taurus [Harris 1984]

pH optimum:
- 7.3; Bos taurus [Harris 1984]

pH range:
- 6.5-9 (6.5: about 65% of activity maximum, 9: about 60% of activity maximum); Bos taurus [Soler 1988]

Temperature optimum:
- 37 °C (assay at); Bos taurus [Harris 1985]

Purification:
- partial; Bos taurus [Harris 1984]

Enzyme: EC 3.4.15.4: Peptidyl-dipeptidase B.
Class: Hydrolases > Acting on peptide bonds (peptidases) > Peptidyl-dipeptidases
Synonyms: Dipeptidyl carboxyhydrolase, Atriopeptin convertase, Atrial di-(tri-)peptidyl carboxyhydrolase, Dipeptidase, peptidyl-, B, Atrial dipeptidyl carboxyhydrolase, Atrial peptide convertase
Protein:
- Bos taurus [Harris 1984, Soler 1988, Harris 1985, Soler 1989, Barrett 2004]

References:
[Harris 1984] Harris, R.B.; Wilson, I.B. Atrial tissue contains a metallo dipeptidyl carboxyhydrolase not present in ventricular tissue: partial purification and characterization (1984), Arch. Biochem. Biophys., 233, 667-675.
[Soler 1988] Soler, D.F.; Harris, R.B. Continuous fluorogenic substrates for atrial dipeptidyl carboxyhydrolase. Importance of Ser in the P1 position (1988), Int. J. Pept. Protein Res., 32, 35-40.
[Harris 1985] Harris, R.B.; Wilson, I.B. Conversion of atriopeptin II to atriopeptin I by atrial dipeptidyl carboxy hydrolase (1985), Peptides, 6, 393-396.
[Soler 1989] Soler, D.F.; Harris, R.B. Atrial dipeptidyl carboxyhydrolase is a zinc-metallo proteinase which possesses tripeptidyl carboxyhydrolase activity (1989), Peptides, 10, 63-68.
[Barrett 2004] Barrett, A.J. Peptidyl-dipeptidase B (2004), Handbook of proteolytic enzymes (Barrett, A. J. , Rawlings, N. D. , Woessner, J. F. , eds. ) Academic Press, 1, 1029-1030.